TUBB3: pathway-derived functional interactions
Reactome functional interaction network. Organism: Homo sapiens.

TUBB3 is acted on by [catalysis, same complex] HTT.
TUBB3 is functionally linked, without direction, to [same complex, shared input] CCT2, CCT3, CCT4, CCT5, CCT6A, CCT7, CCT8, PFDN1, PFDN2, PFDN4, PFDN5, PFDN6, TBCA, TBCC, TBCD, TBCE, TCP1, TUBA1A, TUBA1B, TUBA1C, TUBA3D, TUBA3E, TUBA4A, TUBA4B, TUBA8, TUBAL3, VBP1.
TUBB3 is functionally linked, without direction, to [same complex] DCTN1, DNAH3, DNAH5, DNAH7, DNAH8, DNAI2, DNAL4, DYNC1H1, DYNC1I1, DYNC1I2, DYNC1LI1, DYNC1LI2, DYNLL1, DYNLL2, HAP1.
TUBB3 is inhibited by (-) [inhibition] ARL2.